Curated chemical-gene interactions, Comparative Toxicogenomics Database (part 26 of 28)
Organism: Homo sapiens

- MK 2206 inhibits the reaction [[the compound Chloride results in increased abundance of the compound] which results in decreased cellular metabolic process], in Kidney Tubules, Proximal, Cell Line, Transformed (PMID 30804470)
- necrostatin-1 inhibits the reaction [the compound results in decreased cellular metabolic process], in Kidney Tubules, Proximal, Epithelial Cells, Cell Line, Transformed (PMID 35100813)
- Selenium inhibits the reaction [the compound results in increased cellular metabolic process], in MCF-7 Cells (PMID 34773240)
- Sirolimus inhibits the reaction [[the compound Chloride results in increased abundance of the compound] which results in increased cellular metabolic process], in Embryo, Mammalian, Lung, Fibroblasts, Cell Line (PMID 36336208)
- [SLC39A8 protein results in increased susceptibility to [the compound Chloride results in increased abundance of the compound]] which results in decreased cellular metabolic process, in Aorta, Endothelial Cells, Cells, Cultured (PMID 34822840)
- SMAD3 protein affects the reaction [[the compound Chloride results in increased abundance of the compound] which results in decreased cellular metabolic process], in Kidney Tubules, Proximal, Cell Line, Transformed (PMID 30804470)
- [Sodium Selenite results in increased abundance of Selenium] inhibits the reaction [[the compound Chloride results in increased abundance of the compound] which results in decreased cellular metabolic process], in Placenta, Cell Line, Tumor (PMID 35384129)
- sulforaphane inhibits the reaction [the compound results in decreased cellular metabolic process], in Mesenchymal Stem Cells (PMID 31035011)
- [TRPV5 protein results in increased import of the compound] which results in decreased cellular metabolic process, in HEK293 Cells (PMID 23968883)
- [TRPV6 protein results in increased import of the compound] which results in decreased cellular metabolic process, in HEK293 Cells (PMID 23968883)
- the compound results in increased cellular response to oxidative stress, in Mitochondria (PMID 22713677)
- [the compound results in increased abundance of Reactive Oxygen Species] which results in increased cellular response to redox state, in Osteoblasts (PMID 31756223)
- [[[the compound results in increased abundance of Reactive Oxygen Species] which results in increased cellular response to redox state] which results in increased negative regulation of catalase activity] which results in decreased activity of CAT protein, in Osteoblasts (PMID 31756223)
- [[the compound results in increased abundance of Reactive Oxygen Species] which results in increased cellular response to redox state] which results in increased negative regulation of superoxide dismutase activity, in Osteoblasts (PMID 31756223)
- the compound affects cellular response to stress, in Skin, Cell Line, Tumor (PMID 3093479)
- the compound results in increased chemotaxis, in Breast, Epithelial Cells, Cell Line (PMID 32080757)
- the compound results in increased chemotaxis, in Pancreas, Epithelial Cells, Cell Line (PMID 32080757)
- TRPM7 protein affects the reaction [the compound results in increased chemotaxis], in Breast, Epithelial Cells, Cell Line (PMID 32080757)
- TRPM7 protein affects the reaction [the compound results in increased chemotaxis], in Pancreas, Epithelial Cells, Cell Line (PMID 32080757)
- the compound results in decreased chorionic trophoblast cell differentiation, in Trophoblasts, Stem Cells (PMID 36370079)
- the compound results in decreased cognition, in Brain (PMID 23379984, 31666078)
- [the compound Chloride results in increased abundance of the compound] which affects cysteine metabolic process, in THP-1 Cells, Macrophages (PMID 32917723)
- [[the compound Chloride results in increased abundance of the compound] which affects cysteine metabolic process] which results in decreased abundance of Cysteine, in THP-1 Cells, Macrophages (PMID 32917723)
- [[the compound Chloride results in increased abundance of the compound] co-treated with [Mercuric Chloride results in increased abundance of Mercury]] promotes the reaction [[sodium arsenite results in increased abundance of Arsenic] which results in increased cysteine-type endopeptidase activity], in Hep G2 Cells (PMID 33497711)
- [the compound Chloride results in increased abundance of the compound] which results in increased cysteine-type endopeptidase activity, in Hep G2 Cells (PMID 33497711)
- the compound results in decreased cytochrome-c oxidase activity, in Granulosa Cells, Cell Line, Tumor, Mitochondria (PMID 38290317)
- the compound affects decidualization, in Endometrium, Stromal Cells, Cells, Cultured (PMID 39892737)
- 2,2',4,4'-tetrabromodiphenyl ether promotes the reaction [[the compound results in increased detection of oxidative stress] which results in increased abundance of Malondialdehyde], in Kidney Tubules, Cell Line (PMID 37357614)
- 2,2',4,4'-tetrabromodiphenyl ether promotes the reaction [[the compound results in increased detection of oxidative stress] which results in increased abundance of Malondialdehyde], in HEK293 Cells (PMID 37357614)
- 2,2',4,4'-tetrabromodiphenyl ether promotes the reaction [[the compound results in increased detection of oxidative stress] which results in increased abundance of Reactive Oxygen Species], in HEK293 Cells, Intracellular Space (PMID 37357614)
- Acetylcysteine inhibits the reaction [[[the compound Chloride results in increased abundance of the compound] which results in increased detection of oxidative stress] which results in increased abundance of Reactive Oxygen Species], in Kidney Tubules, Proximal, Cell Line, Transformed, Mitochondria (PMID 35413622)
- [the compound Chloride results in increased abundance of the compound] which results in increased detection of oxidative stress, in Hep G2 Cells (PMID 37300854)
- [the compound Chloride results in increased abundance of the compound] which results in increased detection of oxidative stress, in Kidney Tubules, Proximal, Cell Line, Transformed (PMID 35413622)
- [[the compound Chloride results in increased abundance of the compound] which results in increased detection of oxidative stress] which results in decreased superoxide dismutase activity, in Kidney Tubules, Proximal, Cell Line, Transformed (PMID 35413622)
- [[the compound Chloride results in increased abundance of the compound] which results in increased detection of oxidative stress] which results in increased abundance of Reactive Oxygen Species, in Hep G2 Cells, Intracellular Space (PMID 37300854)
- [[the compound Chloride results in increased abundance of the compound] which results in increased detection of oxidative stress] which results in increased abundance of Reactive Oxygen Species, in Kidney Tubules, Proximal, Cell Line, Transformed, Mitochondria (PMID 35413622)
- the compound promotes the reaction [[2,2',4,4'-tetrabromodiphenyl ether results in increased detection of oxidative stress] which results in increased abundance of Malondialdehyde], in Kidney Tubules, Cell Line (PMID 37357614)
- the compound promotes the reaction [[2,2',4,4'-tetrabromodiphenyl ether results in increased detection of oxidative stress] which results in increased abundance of Malondialdehyde], in HEK293 Cells (PMID 37357614)
- the compound promotes the reaction [[2,2',4,4'-tetrabromodiphenyl ether results in increased detection of oxidative stress] which results in increased abundance of Reactive Oxygen Species], in HEK293 Cells, Intracellular Space (PMID 37357614)
- the compound results in increased detection of oxidative stress, in Urine (PMID 16507456, 24936443)
- the compound results in increased detection of oxidative stress, in Kidney Tubules, Cell Line (PMID 37357614)
- the compound results in increased detection of oxidative stress, in HEK293 Cells (PMID 37357614)
- the compound results in increased detection of oxidative stress, in Hep G2 Cells (PMID 37300854)
- the compound results in increased detection of oxidative stress, in Blood, Cells, Cultured, Intracellular Space (PMID 28595784)
- the compound results in increased detection of oxidative stress, in Bronchi, Epithelial Cells, Cell Line, Transformed (PMID 27186882)
- [the compound results in increased detection of oxidative stress] which results in decreased abundance of Glutathione, in Bronchi, Epithelial Cells, Cell Line, Transformed (PMID 27186882)
- [the compound results in increased detection of oxidative stress] which results in increased abundance of Malondialdehyde, in Kidney Tubules, Cell Line (PMID 37357614)
- [the compound results in increased detection of oxidative stress] which results in increased abundance of Malondialdehyde, in HEK293 Cells (PMID 37357614)
- [the compound results in increased detection of oxidative stress] which results in increased abundance of Reactive Oxygen Species, in HEK293 Cells, Intracellular Space (PMID 37357614)
- [the compound results in increased detection of oxidative stress] which results in increased abundance of Reactive Oxygen Species, in Blood, Cells, Cultured, Intracellular Space (PMID 28595784)
- [the compound results in increased detection of oxidative stress] which results in increased protein oxidation, in Bronchi, Epithelial Cells, Cell Line, Transformed (PMID 27186882)
- [cadmium sulfate results in increased abundance of the compound] which results in increased detection of oxidative stress, in Bronchi, Epithelial Cells, Cell Line, Transformed (PMID 39725363)
- [[cadmium sulfate results in increased abundance of the compound] which results in increased detection of oxidative stress] which results in increased abundance of Malondialdehyde, in Bronchi, Epithelial Cells, Cell Line, Transformed (PMID 39725363)
- [[cadmium sulfate results in increased abundance of the compound] which results in increased detection of oxidative stress] which results in increased abundance of Reactive Oxygen Species, in Bronchi, Epithelial Cells, Cell Line, Transformed, Intracellular Space (PMID 39725363)
- CAT protein inhibits the reaction [[the compound results in increased detection of oxidative stress] which results in increased abundance of Reactive Oxygen Species], in Kidney Tubules, Proximal, Cell Line, Transformed, Intracellular Space (PMID 38289529)
- entacapone inhibits the reaction [[[cadmium sulfate results in increased abundance of the compound] which results in increased detection of oxidative stress] which results in increased abundance of Malondialdehyde], in Bronchi, Epithelial Cells, Cell Line, Transformed (PMID 39725363)
- entacapone inhibits the reaction [[[cadmium sulfate results in increased abundance of the compound] which results in increased detection of oxidative stress] which results in increased abundance of Reactive Oxygen Species], in Bronchi, Epithelial Cells, Cell Line, Transformed, Intracellular Space (PMID 39725363)
- MT3 protein inhibits the reaction [the compound results in increased detection of oxidative stress] (PMID 36918407)
- SOD1 protein affects the reaction [[the compound results in increased detection of oxidative stress] which results in increased abundance of Reactive Oxygen Species], in Kidney Tubules, Proximal, Cell Line, Transformed, Intracellular Space (PMID 38289529)
- the compound affects developmental growth, in Body Regions (PMID 34666587)
- [LAMTOR4 gene SNP affects the susceptibility to the compound] which results in decreased developmental growth, in Body Regions (PMID 35646058)
- BCL2L1 protein inhibits the reaction [the compound results in increased DNA catabolic process], in Human Umbilical Vein Endothelial Cells (PMID 22677345)
- the compound results in increased DNA catabolic process, in Human Umbilical Vein Endothelial Cells (PMID 22677345)
- the compound affects DNA methylation, in Blood (PMID 29529597)
- the compound affects DNA methylation, in Fetal Blood (PMID 29529597)
- the compound results in decreased DNA methylation, in Blood (PMID 22382075)
- DNMT1 gene SNP affects the reaction [the compound results in decreased DNA methylation], in Blood (PMID 22382075)
- the compound affects DNA methylation on cytosine within a CG sequence, in Blood, Leukocytes (PMID 24169490)
- the compound affects DNA methylation on cytosine within a CG sequence, in Fetal Blood (PMID 23644563)
- the compound affects DNA methylation on cytosine within a CG sequence, in Placenta (PMID 29373860)
- the compound affects DNA methylation on cytosine within a CG sequence, in Leukocytes (PMID 32484362)
- [the compound Chloride results in increased abundance of the compound] which affects estrogen metabolic process, in Human Umbilical Vein Endothelial Cells (PMID 30478740)
- [[the compound Chloride results in increased abundance of the compound] which affects estrogen metabolic process] which results in increased secretion of Estradiol, in Human Umbilical Vein Endothelial Cells (PMID 30478740)
- [Benzene co-treated with Benzo(a)pyrene co-treated with Arsenic co-treated with Nickel co-treated with Lead co-treated with the compound co-treated with Vehicle Emissions] results in increased extracellular vesicle, in Skin, Epidermis (PMID 34044057)
- [the compound Chloride results in increased abundance of the compound] which results in increased fat cell differentiation, in Bone Marrow, Mesenchymal Stem Cells, Cells, Cultured (PMID 36453845)
- the compound affects fatty acid homeostasis, in Plasma (PMID 32007690)
- [the compound Chloride results in increased abundance of the compound] which affects fatty acid metabolic process, in Adipocytes, Cells, Cultured (PMID 35301059)
- [[the compound Chloride results in increased abundance of the compound] which affects fatty acid metabolic process] which affects the abundance of Monoglycerides, in Adipocytes, Cells, Cultured (PMID 35301059)
- [[the compound Chloride results in increased abundance of the compound] which affects fatty acid metabolic process] which results in decreased abundance of Acetylcarnitine, in Adipocytes, Cells, Cultured (PMID 35301059)
- [[the compound Chloride results in increased abundance of the compound] which affects fatty acid metabolic process] which results in increased abundance of alpha-linolenoyl ethanolamide, in Adipocytes, Cells, Cultured (PMID 35301059)
- [[the compound Chloride results in increased abundance of the compound] which affects fatty acid metabolic process] which results in increased abundance of beta-hydroxymyristic acid, in Adipocytes, Cells, Cultured (PMID 35301059)
- [[the compound Chloride results in increased abundance of the compound] which affects fatty acid metabolic process] which results in increased abundance of Diglycerides, in Adipocytes, Cells, Cultured (PMID 35301059)
- [[the compound Chloride results in increased abundance of the compound] which affects mitotic cell cycle] which results in decreased G0 to G1 transition, in Prostate, Epithelial Cells, Cell Line (PMID 28176351)
- [[the compound Chloride results in increased abundance of the compound] which affects mitotic cell cycle] which results in decreased G0 to G1 transition, in MCF-7 Cells (PMID 31689473)
- [[the compound Chloride results in increased abundance of the compound] which affects mitotic cell cycle process] which results in decreased G2/M transition of mitotic cell cycle, in Uterus, Cell Line, Tumor (PMID 31468104)
- [[the compound Chloride results in increased abundance of the compound] which affects mitotic cell cycle] which affects G2/M transition of mitotic cell cycle, in Prostate, Epithelial Cells, Cell Line (PMID 28176351)
- GPER1 protein affects the reaction [[[the compound Chloride results in increased abundance of the compound] which affects mitotic cell cycle process] which results in decreased G2/M transition of mitotic cell cycle], in Uterus, Cell Line, Tumor (PMID 31468104)
- the compound affects gene expression, in Blood (PMID 24936443)
- the compound affects gene expression, in Urine (PMID 28899425)
- the compound affects glomerular filtration, in Kidney (PMID 16263522)
- the compound results in decreased glomerular filtration, in Kidney (PMID 19700501, 26852280, 33603096)
- the compound affects glucose homeostasis, in Plasma (PMID 27312901)
- [the compound Chloride results in increased abundance of the compound] which affects glucose import, in A549 Cells (PMID 34481905)
- [the compound Chloride results in increased abundance of the compound] which affects glucose import, in Embryo, Mammalian, Lung, Fibroblasts, Cell Line (PMID 34481905)
- [[the compound Chloride results in increased abundance of the compound] which affects glucose import] which results in increased uptake of Glucose, in A549 Cells (PMID 34481905)
- [[the compound Chloride results in increased abundance of the compound] which affects glucose import] which results in increased uptake of Glucose, in Embryo, Mammalian, Lung, Fibroblasts, Cell Line (PMID 34481905)
- HMGA2 protein affects the reaction [[[the compound Chloride results in increased abundance of the compound] which affects glucose import] which results in increased uptake of Glucose], in A549 Cells (PMID 34481905)
- HMGA2 protein affects the reaction [[[the compound Chloride results in increased abundance of the compound] which affects glucose import] which results in increased uptake of Glucose], in Embryo, Mammalian, Lung, Fibroblasts, Cell Line (PMID 34481905)
- the compound affects glucose metabolic process, in Plasma (PMID 25043455)
- the compound affects glucose metabolic process, in Urine (PMID 36509832)
- the compound affects glucose metabolic process, in Hep G2 Cells (PMID 39507056)
- [the compound affects glucose metabolic process] which results in increased secretion of Glucose, in Hep G2 Cells, Extracellular Fluid (PMID 39507056)
- [the compound Chloride results in increased abundance of the compound] inhibits the reaction [[Palmitic Acid affects glucose metabolic process] which results in decreased metabolism of Glucose], in Hep G2 Cells (PMID 39296152)
- [the compound Chloride results in increased abundance of the compound] inhibits the reaction [[Palmitic Acid affects glucose metabolic process] which results in increased abundance of Glucose], in Hep G2 Cells (PMID 39296152)
- 3-methyladenine inhibits the reaction [[[the compound Chloride results in increased abundance of the compound] which results in increased glucose transmembrane transport] which results in increased uptake of Glucose], in A549 Cells (PMID 39427783)
- [the compound Chloride results in increased abundance of the compound] which results in increased glucose transmembrane transport, in A549 Cells (PMID 39427783)
- [[the compound Chloride results in increased abundance of the compound] which results in increased glucose transmembrane transport] which results in increased uptake of Glucose, in A549 Cells (PMID 39427783)
- [[the compound Chloride results in increased abundance of the compound] which results in decreased glutathione biosynthetic process] which results in decreased abundance of Glutathione, in Monocytes, Cell Line (PMID 30359721)
- [[Metals, Heavy results in increased abundance of the compound] which results in decreased glutathione biosynthetic process] which results in decreased abundance of Glutathione, in Plasma (PMID 30359721)
- the compound affects glutathione metabolic process, in Keratinocytes, Cell Line (PMID 24967604)
- the compound affects glutathione metabolic process, in Placenta, Cell Line (PMID 33559965)
- [the compound affects glutathione metabolic process] which affects the abundance of Glutathione, in Placenta, Cell Line (PMID 33559965)
- [the compound affects glutathione metabolic process] which results in increased abundance of Glutathione, in Keratinocytes, Cell Line (PMID 24967604)
- [[the compound Chloride results in increased abundance of the compound] co-treated with [Mercuric Chloride results in increased abundance of Mercury]] promotes the reaction [[[sodium arsenite results in increased abundance of Arsenic] which affects glutathione metabolic process] which results in decreased abundance of Glutathione], in Hep G2 Cells, Intracellular Space (PMID 33497711)
- [the compound Chloride results in increased abundance of the compound] which affects glutathione metabolic process, in Hep G2 Cells, Intracellular Space (PMID 33497711)
- [the compound Chloride results in increased abundance of the compound] which affects glutathione metabolic process, in Kidney Tubules, Proximal, Cell Line, Transformed (PMID 30804470)
- [[the compound Chloride results in increased abundance of the compound] which affects glutathione metabolic process] which results in decreased abundance of Glutathione, in Hep G2 Cells, Intracellular Space (PMID 33497711)
- [[the compound Chloride results in increased abundance of the compound] which affects glutathione metabolic process] which results in decreased abundance of Glutathione, in Kidney Tubules, Proximal, Cell Line, Transformed (PMID 30804470)
- [the compound co-treated with MT3 protein] affects glutathione metabolic process, in Body Regions (PMID 36918407)
- [[the compound co-treated with MT3 protein] affects glutathione metabolic process] which affects the abundance of Glutathione, in Body Regions (PMID 36918407)
- the compound results in increased glutathione peroxidase activity, in Placenta, Cell Line (PMID 33559965)
- [the compound Chloride results in increased abundance of the compound] which results in decreased glutathione transferase activity, in Monocytes, Cell Line (PMID 30359721)
- [Metals, Heavy results in increased abundance of the compound] which results in decreased glutathione transferase activity, in Plasma (PMID 30359721)
- [[the compound Chloride results in increased abundance of the compound] which co-treated with PPARG protein] affects glycine metabolic process, in THP-1 Cells, Macrophages (PMID 32917723)
- [[[the compound Chloride results in increased abundance of the compound] which co-treated with PPARG protein] affects glycine metabolic process] which results in decreased abundance of Glycine, in THP-1 Cells, Macrophages (PMID 32917723)
- [[the compound Chloride results in increased abundance of the compound] which affects oxidative phosphorylation] which results in increased glycolytic process, in A549 Cells (PMID 34481905)
- [[the compound Chloride results in increased abundance of the compound] which affects oxidative phosphorylation] which results in increased glycolytic process, in Embryo, Mammalian, Lung, Fibroblasts, Cell Line (PMID 34481905)
- MT3 protein inhibits the reaction [the compound results in decreased growth], in Body Regions (PMID 36918407)
- [Industrial Waste results in increased abundance of the compound] which results in decreased hemopoiesis, in Blood (PMID 39461408)
- the compound affects hepaticobiliary system process, in Blood (PMID 25424620)
- the compound results in decreased histone H3-K4 demethylation, in Bronchi, Epithelial Cells, Cell Line (PMID 25673502)
- the compound results in increased histone H3-K4 trimethylation, in Bronchi, Epithelial Cells, Cell Line (PMID 25673502)
- the compound results in increased histone H3-K9 dimethylation, in Bronchi, Epithelial Cells, Cell Line (PMID 25673502)
- [APOE protein alternative form affects the susceptibility to the compound] which affects host-mediated regulation of intestinal microbiota composition, in Intestines (PMID 34912029)
- [Metals results in increased abundance of the compound] which affects host-mediated regulation of intestinal microbiota composition, in Feces (PMID 35037767)
- the compound results in increased inflammatory response, in Liver (PMID 23636881)
- the compound affects insulin metabolic process, in Blood (PMID 25867198)
- the compound affects JUN kinase activity, in Human Umbilical Vein Endothelial Cells (PMID 21425301)
- the compound results in increased JUN kinase activity, in Stomach, Tumor Cells, Cultured (PMID 25069788)
- [the compound Chloride results in increased abundance of the compound] which affects lactate metabolic process, in A549 Cells (PMID 34481905)
- [the compound Chloride results in increased abundance of the compound] which affects lactate metabolic process, in Embryo, Mammalian, Lung, Fibroblasts, Cell Line (PMID 34481905)
- [[the compound Chloride results in increased abundance of the compound] which affects lactate metabolic process] which results in increased export of Lactic Acid, in A549 Cells, Extracellular Fluid (PMID 34481905)
- [[the compound Chloride results in increased abundance of the compound] which affects lactate metabolic process] which results in increased export of Lactic Acid, in Embryo, Mammalian, Lung, Fibroblasts, Cell Line (PMID 34481905)
- HMGA2 protein affects the reaction [[[the compound Chloride results in increased abundance of the compound] which affects lactate metabolic process] which results in increased export of Lactic Acid], in A549 Cells, Extracellular Fluid (PMID 34481905)
- HMGA2 protein affects the reaction [[[the compound Chloride results in increased abundance of the compound] which affects lactate metabolic process] which results in increased export of Lactic Acid], in Embryo, Mammalian, Lung, Fibroblasts, Cell Line (PMID 34481905)
- [the compound Chloride results in increased abundance of the compound] which results in increased lactate transport, in A549 Cells (PMID 39427783)
- [[the compound Chloride results in increased abundance of the compound] which results in increased lactate transport] which results in increased secretion of Lactic Acid, in A549 Cells (PMID 39427783)
- PHGDH protein affects the reaction [[[the compound Chloride results in increased abundance of the compound] which results in increased lactate transport] which results in increased secretion of Lactic Acid], in A549 Cells (PMID 39427783)
- [the compound Chloride results in increased abundance of the compound] promotes the reaction [Palmitic Acid results in increased lactic acid secretion], in Hep G2 Cells, Extracellular Fluid (PMID 39296152)
- [the compound Chloride results in increased abundance of the compound] which results in increased lactic acid secretion, in THP-1 Cells, Macrophages (PMID 32917723)
- [the compound Chloride results in increased abundance of the compound] which results in increased lactic acid secretion, in Hep G2 Cells (PMID 39296152)
- MitoTEMPO inhibits the reaction [[the compound Chloride results in increased abundance of the compound] which results in increased lactic acid secretion], in THP-1 Cells, Macrophages (PMID 32917723)
- PPARG protein inhibits the reaction [[the compound Chloride results in increased abundance of the compound] which results in increased lactic acid secretion], in THP-1 Cells, Macrophages (PMID 32917723)
- the compound results in decreased learning or memory, in Brain (PMID 23379984)
- Acetylcysteine inhibits the reaction [[the compound Chloride results in increased abundance of the compound] which results in increased lipid catabolic process], in Tongue, Epithelial Cells, Cell Line, Tumor (PMID 31319114)
- the compound affects lipid catabolic process, in Placenta, Cell Line (PMID 33559965)
- [the compound affects lipid catabolic process] which results in increased abundance of Malondialdehyde, in Placenta, Cell Line (PMID 33559965)
- [the compound Chloride results in increased abundance of the compound] which results in increased lipid catabolic process, in Tongue, Epithelial Cells, Cell Line, Tumor (PMID 31319114)
- [the compound Chloride results in increased abundance of the compound] promotes the reaction [Oleic Acid results in increased lipid droplet formation], in Hepatocytes, Cell Line, Transformed (PMID 36602393)
- [the compound co-treated with MT3 protein] affects lipid droplet formation, in Body Regions (PMID 36918407)
- the compound results in increased lipid droplet formation, in Hep G2 Cells (PMID 39778647)
- MT3 protein inhibits the reaction [[the compound affects lipid oxidation] which results in increased abundance of Malondialdehyde], in Body Regions (PMID 36918407)
- MT3 protein inhibits the reaction [the compound results in decreased locomotion involved in locomotory behavior], in Head (PMID 36918407)
- the compound results in increased lysosomal lumen acidification, in Human Umbilical Vein Endothelial Cells (PMID 22677345)
- the compound results in increased lysosomal lumen acidification, in Mesenchymal Stem Cells, Lysosomes (PMID 31035011)
- sulforaphane inhibits the reaction [the compound results in increased lysosomal lumen acidification], in Mesenchymal Stem Cells, Lysosomes (PMID 31035011)
- 1,2-bis(2-aminophenoxy)ethane N,N,N',N'-tetraacetic acid acetoxymethyl ester inhibits the reaction [[the compound Chloride results in increased abundance of the compound] which results in increased lysosomal lumen pH elevation], in Hep G2 Cells, Lysosomes (PMID 34516972)
- 2-aminoethoxydiphenyl borate inhibits the reaction [[the compound Chloride results in increased abundance of the compound] which results in increased lysosomal lumen pH elevation], in Hep G2 Cells, Lysosomes (PMID 34516972)
- [the compound Chloride results in increased abundance of the compound] which results in increased lysosomal lumen pH elevation, in Hep G2 Cells, Lysosomes (PMID 34516972)
- [the compound Chloride results in increased abundance of the compound] which results in increased macrophage activation, in THP-1 Cells (PMID 32917723)
- the compound inhibits the reaction [[Lipopolysaccharides affects macrophage cytokine production] which results in increased expression of CXCL8 mRNA], in THP-1 Cells, Macrophages (PMID 27496894)
- the compound inhibits the reaction [[Lipopolysaccharides affects macrophage cytokine production] which results in increased expression of IL6 mRNA], in THP-1 Cells, Macrophages (PMID 27496894)

Compound: Cadmium (MeSH D002104)
